Organism: Rhizobium meliloti (strain 1021) (Ensifer meliloti) (Sinorhizobium meliloti)

Sub-pathway: 5-amino-1-(5-phospho-D-ribosyl)imidazole from N(2)-formyl-N(1)-(5-phospho-D-ribosyl)glycinamide
Step 1 of 2: Phosphoribosylformylglycinamidine synthase subunit PurL, gene purL (R01779), UniProt Q92PH7, EC 6.3.5.3
  N(2)-formyl-N(1)-(5-phospho-beta-D-ribosyl)glycinamide + L-glutamine + ATP + H2O = 2-formamido-N(1)-(5-O-phospho-beta-D-ribosyl)acetamidine + L-glutamate + ADP + phosphate + H(+) [RHEA:17129]
  Location: Cytoplasm
  Evidence for the pathway: by sequence model
Step 1 of 2: Phosphoribosylformylglycinamidine synthase subunit PurQ, gene purQ (R01774), UniProt Q92PI1, EC 6.3.5.3, 3.5.1.2
  N(2)-formyl-N(1)-(5-phospho-beta-D-ribosyl)glycinamide + L-glutamine + ATP + H2O = 2-formamido-N(1)-(5-O-phospho-beta-D-ribosyl)acetamidine + L-glutamate + ADP + phosphate + H(+) [RHEA:17129]
  L-glutamine + H2O = L-glutamate + NH4(+) [RHEA:15889]
  Location: Cytoplasm
  Evidence for the pathway: by sequence model
Step 2 of 2: Phosphoribosylformylglycinamidine cyclo-ligase, gene purM (R01184), UniProt Q92QW2, EC 6.3.3.1
  2-formamido-N(1)-(5-O-phospho-beta-D-ribosyl)acetamidine + ATP = 5-amino-1-(5-phospho-beta-D-ribosyl)imidazole + ADP + phosphate + H(+) [RHEA:23032]
  Location: Cytoplasm
  Evidence for the pathway: by sequence model

Sub-pathway: 5-amino-1-(5-phospho-D-ribosyl)imidazole-4-carboxamide from 5-amino-1-(5-phospho-D-ribosyl)imidazole-4-carboxylate
Step 1 of 2: Phosphoribosylaminoimidazole-succinocarboxamide synthase, gene purC (R01772), UniProt Q92PI3, EC 6.3.2.6
  5-amino-1-(5-phospho-D-ribosyl)imidazole-4-carboxylate + L-aspartate + ATP = (2S)-2-[5-amino-1-(5-phospho-beta-D-ribosyl)imidazole-4-carboxamido]succinate + ADP + phosphate + 2 H(+) [RHEA:22628]
  Evidence for the pathway: by sequence model

Sub-pathway: 5-formamido-1-(5-phospho-D-ribosyl)imidazole-4-carboxamide from 5-amino-1-(5-phospho-D-ribosyl)imidazole-4-carboxamide (10-formyl THF route)
Step 1 of 1: Bifunctional purine biosynthesis protein PurH, gene purH (R03322), UniProt Q92KX6, EC 2.1.2.3, 3.5.4.10
  (6R)-10-formyltetrahydrofolate + 5-amino-1-(5-phospho-beta-D-ribosyl)imidazole-4-carboxamide = 5-formamido-1-(5-phospho-D-ribosyl)imidazole-4-carboxamide + (6S)-5,6,7,8-tetrahydrofolate [RHEA:22192]
  IMP + H2O = 5-formamido-1-(5-phospho-D-ribosyl)imidazole-4-carboxamide [RHEA:18445]
  Evidence for the pathway: by sequence model

Sub-pathway: IMP from 5-formamido-1-(5-phospho-D-ribosyl)imidazole-4-carboxamide
Step 1 of 1: Bifunctional purine biosynthesis protein PurH, gene purH (R03322), UniProt Q92KX6, EC 2.1.2.3, 3.5.4.10
  (6R)-10-formyltetrahydrofolate + 5-amino-1-(5-phospho-beta-D-ribosyl)imidazole-4-carboxamide = 5-formamido-1-(5-phospho-D-ribosyl)imidazole-4-carboxamide + (6S)-5,6,7,8-tetrahydrofolate [RHEA:22192]
  IMP + H2O = 5-formamido-1-(5-phospho-D-ribosyl)imidazole-4-carboxamide [RHEA:18445]
  Evidence for the pathway: by sequence model

Sub-pathway: N(1)-(5-phospho-D-ribosyl)glycinamide from 5-phospho-alpha-D-ribose 1-diphosphate
Step 2 of 2: Phosphoribosylamine--glycine ligase, gene purD (R00858), UniProt Q92RL0, EC 6.3.4.13
  5-phospho-beta-D-ribosylamine + glycine + ATP = N(1)-(5-phospho-beta-D-ribosyl)glycinamide + ADP + phosphate + H(+) [RHEA:17453]
  Cofactors: Mg(2+), Mn(2+)
  Evidence for the pathway: by sequence model

Pathway: IMP biosynthesis via de novo pathway (purine metabolism) in Rhizobium meliloti (strain 1021) (Ensifer meliloti) (Sinorhizobium meliloti).
